5,7-diacetamido-3,5,7,9-tetradeoxy-L-glycero-D-galacto-non-2-ulosonate (cpd34949) in ModelSEED biochemistry

formula C13H21N2O8, charge -1, mass 333.317; SMILES CC(=O)N[C@H]([C@@H]1O[C@](O)(C(=O)[O-])C[C@H](O)[C@H]1NC(C)=O)[C@H](C)O; InChIKey ZJOSXOOPEBJBMC-RQBQOESKSA-M

Synonyms: 5,7-diacetamido-3,5,7,9-tetradeoxy-L-glycero-D-galacto-non-2-ulosonic acid; N, N'-diacetyl-8-epilegionaminate; N, N'-diacetyl-8-epilegionaminic acid; di-N-acetyl-8-epilegionaminic acid; diacetamido-8-epilegionaminate; diacetamido-8-epilegionaminic acid

MetaCyc CPD-18453

Formed in:
- H2O + Phosphoenolpyruvate + 2,4-diacetamido-2,4,6-trideoxy-beta-L-gulopyranose => Phosphate + 5,7-diacetamido-3,5,7,9-tetradeoxy-L-glycero-D-galacto-non-2-ulosonate (rxn45833)
Consumed in:
- CTP + 5,7-diacetamido-3,5,7,9-tetradeoxy-L-glycero-D-galacto-non-2-ulosonate => PPi + 8eLeg5Ac7Ac (rxn42205)